MNXR188073: reaction in the MetaNetX namespace

Reaction: beta-D-galacturonate + 4-deoxy-L-threo-hex-4-enopyranuronate + methanol = Pectin
Not balanced or not checked.
Compounds:
- beta-D-galacturonate (MNXM1106181; chebi:85312), C6H9O7, charge -1, SMILES O=C([O-])[C@H]1O[C@@H](O)[C@H](O)[C@@H](O)[C@H]1O
- 4-deoxy-L-threo-hex-4-enopyranuronate (MNXM729034; chebi:195277), C6H7O6, charge -1, SMILES O=C([O-])C1=C[C@H](O)[C@@H](O)C(O)O1
- methanol (MNXM729799; chebi:17790), CH4O, charge 0, SMILES [H]OC([H])([H])[H]
- Pectin (MNXM725889; seedM:cpd27835), C21H30O17*2, charge 0, SMILES [*][C@@H]1[C@H](O)[C@@H](O)[C@@H](O[C@@H]2[C@H](O)[C@@H](O)[C@@H](O[C@@H]3[C@H](O)[C@@H](O)[C@@H]([*])O[C@@H]3C(=O)OC)O[C@@H]2C(=O)OC)O[C@@H]1C(=O)OC

The same reaction in each source database:
- ModelSEED rxn48563: Pectin = Methanol + D-Galacturonate + 5-Dehydro-4-deoxy-D-glucuronate
